MNXR162794: O-succinylbenzoate transport from plastid to peroxisome

Reaction: 2-succinylbenzoate (MNXM1212) [side 1] = 2-succinylbenzoate (MNXM1212) [side 2]
Mass and charge balanced. Transport between compartments.

The same reaction in each source database:
- BiGG SUCBZt_x (O-succinylbenzoate transport from plastid to peroxisome): O-Succinylbenzoate [peroxisome] = O-Succinylbenzoate [chloroplast]
- VMH SUCBZtex: o-Succinylbenzoate [extracellular] => o-Succinylbenzoate [periplasm]
- VMH tSUCBZ: o-Succinylbenzoate [extracellular] => o-Succinylbenzoate [cytosol]
- VMH tSUCBZpp: o-Succinylbenzoate [periplasm] => o-Succinylbenzoate [cytosol]
